MNXR200308: reaction in the MetaNetX namespace

Reaction: 6 S-adenosyl-L-homocysteine + 11 diphosphate + cyclosporin A + 17 H(+) + 11 AMP = D-alanine + L-alanine + 4 L-leucine + 6 S-adenosyl-L-methionine + (2S)-2-aminobutanoate + 2 L-valine + sarcosine + (E)-2-Butenyl-4-methyl-threonine + 11 ATP
Mass and charge balanced.

The same reaction in each source database:
- MetaCyc RXN-23807: 11 ATP + D-alanine + 4 L-leucine + 2 L-valine + (4R)-4-[(E)-2-butenyl]-4-methyl-L-threonine + (S)-2-aminobutanoate + sarcosine + L-alanine + 6 S-adenosyl-L-methionine => cyclosporin A + 11 AMP + 11 diphosphate + 6 S-adenosyl-L-homocysteine + 17 H+
